phosphoglycerol geranylfarnesyltransferase
EC 2.5.1.155
Class: Transferases > Transferring alkyl or aryl groups, other than methyl groups > Transferring alkyl or aryl groups, other than methyl groups (only sub-subclass identified to date)
Systematic name: all-trans pentaprenyl diphosphate:sn-glycerol-1-phosphate pentaprenyltransferase
Also called: GFGP synthase

## Reaction
  all-trans-pentaprenyl diphosphate + sn-glycerol 1-phosphate = sn-3-O-(farnesylgeranyl)glycerol 1-phosphate + diphosphate

## Reactions in KEGG
  all-trans-Pentaprenyl diphosphate + sn-Glycerol 1-phosphate <=> sn-3-O-(Farnesylgeranyl)glycerol 1-phosphate + Diphosphate (R13006)

## Substrates
  all-trans-pentaprenyl diphosphate; sn-glycerol 1-phosphate

## Products
  sn-3-O-(farnesylgeranyl)glycerol 1-phosphate; diphosphate

## Comment
  The enzyme, characterized from the archaeon Aeropyrum pernix, catalyses the first pathway-specific step in the biosynthesis of the core membrane C25,C25-diether lipids in some archaea. It does not act on geranylgeranyl diphosphate. cf. EC 2.5.1.41, phosphoglycerol geranylgeranyltransferase.

## Orthologs
  phosphoglycerol geranylfarnesyltransferase (K25920)

## History
  EC 2.5.1.155 created 2022

## References
  Yoshida R et al. Biosynthetic machinery for C25,C25-diether archaeal lipids from the hyperthermophilic archaeon Aeropyrum pernix. Biochem Biophys Res Commun 497:87-92 (2018) PMID:29427665
